An enzyme

Name of this enzyme: Transferred to 1.17.3.4
EC 1.14.99.27
Class: Oxidoreductases > Acting on paired donors, with incorporation or reduction of molecular oxygen > Miscellaneous

Comment:
- Transferred entry: juglone 3-monooxygenase, now classified as EC 1.17.3.4, juglone 3-monooxygenase

History:
- EC 1.14.99.27 created 1989, deleted 2016
